RHEA:67812: acyl-[acyl-carrier-protein]--UDP-N-acetylglucosamine O-acyltransferase (part 1 of 2)

Enzyme classification: EC 2.3.1.129, acyl-[acyl-carrier-protein]--UDP-N-acetylglucosamine O-acyltransferase
Equation: a (3R)-hydroxyacyl-[ACP] + UDP-N-acetyl-alpha-D-glucosamine = a UDP-3-O-[(3R)-3-hydroxyacyl]-N-acetyl-alpha-D-glucosamine + holo-[ACP]
Left side:
- a (3R)-hydroxyacyl-[ACP]: GENERIC:9945; reactive part (3R)-hydroxyacyl-pantetheine-4-phosphorylserine residue (CHEBI:78827)
- UDP-N-acetyl-alpha-D-glucosamine [UDP-N-acetyl-α-D-glucosamine(2−)]: CHEBI:57705; formula C17H25N3O17P2, charge -2; SMILES CC(=O)N[C@H]1[C@@H](OP(=O)([O-])OP(=O)([O-])OC[C@H]2O[C@@H](n3ccc(=O)[nH]c3=O)[C@H](O)[C@@H]2O)O[C@H](CO)[C@@H](O)[C@@H]1O
Right side:
- a UDP-3-O-[(3R)-3-hydroxyacyl]-N-acetyl-alpha-D-glucosamine [UDP-3-O-[(3R)-hydroxyacyl]-N-acetyl-α-D-glucosamine(2−)]: CHEBI:173225; formula C20H28N3O19P2R, charge -2; SMILES *[C@@H](O)CC(=O)O[C@H]1[C@H](O)[C@@H](CO)O[C@H](OP(=O)([O-])OP(=O)([O-])OC[C@H]2O[C@@H](n3ccc(=O)[nH]c3=O)[C@H](O)[C@@H]2O)[C@@H]1NC(C)=O
- holo-[ACP]: GENERIC:9685; reactive part O-(pantetheine-4'-phosphoryl)-L-serine residue (CHEBI:64479)
Reaction SMILES (left to right): *N[C@@H](COP(=O)([O-])OCC(C)(C)[C@@H](O)C(=O)NCCC(=O)NCCSC(=O)C[C@@H](*)O)C(*)=O.CC(=O)N[C@H]1[C@@H](OP(=O)([O-])OP(=O)([O-])OC[C@H]2O[C@@H](N3C=CC(=O)NC3=O)[C@H](O)[C@@H]2O)O[C@H](CO)[C@@H](O)[C@@H]1O>>*[C@@H](O)CC(=O)O[C@H]1[C@H](O)[C@@H](CO)O[C@H](OP(=O)([O-])OP(=O)([O-])OC[C@H]2O[C@@H](N3C=CC(=O)NC3=O)[C@H](O)[C@@H]2O)[C@@H]1NC(C)=O.*N[C@@H](COP(=O)([O-])OCC(C)(C)[C@@H](O)C(=O)NCCC(=O)NCCS)C(*)=O
Status: approved, chemically balanced.
Gene Ontology function: GO:0008780 acyl-[acyl-carrier-protein]-UDP-N-acetylglucosamine O-acyltransferase activity
Cross-references: MetaCyc RXN-22480
General form of 1 reaction(s):
- (3R)-hydroxytetradecanoyl-[ACP] + UDP-N-acetyl-alpha-D-glucosamine = UDP-3-O-[(3R)-3-hydroxytetradecanoyl]-N-acetyl-alpha-D-glucosamine + holo-[ACP] (RHEA:13925)

Enzymes curated in Swiss-Prot (268 proteins, 268 organisms):
- Arabidopsis thaliana (Mouse-ear cress): LPXA, Probable acyl-[acyl-carrier-protein]--UDP-N-acetylglucosamine O-acyltransferase, mitochondrial (Q9SU91; experimental; PMID:22545860)
- Actinobacillus pleuropneumoniae serotype 5b (strain L20): lpxA, Acyl-[acyl-carrier-protein]--UDP-N-acetylglucosamine O-acyltransferase (A3MZC5; by sequence model)
- Actinobacillus pleuropneumoniae serotype 7 (strain AP76): lpxA, Acyl-[acyl-carrier-protein]--UDP-N-acetylglucosamine O-acyltransferase (B3H0S1; by sequence model)
- Actinobacillus succinogenes (strain ATCC 55618 / DSM 22257 / CCUG 43843 / 130Z): lpxA, Acyl-[acyl-carrier-protein]--UDP-N-acetylglucosamine O-acyltransferase (A6VQJ6; by sequence model)
- Aeromonas hydrophila subsp. hydrophila (strain ATCC 7966 / DSM 30187 / BCRC 13018 / CCUG 14551 / JCM 1027 / KCTC 2358 / NCIMB 9240 / NCTC 8049): lpxA, Acyl-[acyl-carrier-protein]--UDP-N-acetylglucosamine O-acyltransferase (A0KHH5; by sequence model)
- Aeromonas salmonicida (strain A449): lpxA, Acyl-[acyl-carrier-protein]--UDP-N-acetylglucosamine O-acyltransferase (A4SQH0; by sequence model)
- Agrobacterium fabrum (strain C58 / ATCC 33970) (Agrobacterium tumefaciens (strain C58)): lpxA, Acyl-[acyl-carrier-protein]--UDP-N-acetylglucosamine O-acyltransferase (Q8UFL3; by sequence model)
- Akkermansia muciniphila (strain ATCC BAA-835 / DSM 22959 / JCM 33894 / BCRC 81048 / CCUG 64013 / CIP 107961 / Muc): lpxA, Acyl-[acyl-carrier-protein]--UDP-N-acetylglucosamine O-acyltransferase (B2ULY0; by sequence model)
- Albidiferax ferrireducens (strain ATCC BAA-621 / DSM 15236 / T118) (Rhodoferax ferrireducens): lpxA, Acyl-[acyl-carrier-protein]--UDP-N-acetylglucosamine O-acyltransferase (Q21WX8; by sequence model)
- Aliarcobacter butzleri (strain RM4018) (Arcobacter butzleri): lpxA, Acyl-[acyl-carrier-protein]--UDP-N-acetylglucosamine O-acyltransferase (A8EWV5; by sequence model)
- Aliivibrio fischeri (strain ATCC 700601 / ES114) (Vibrio fischeri): lpxA, Acyl-[acyl-carrier-protein]--UDP-N-acetylglucosamine O-acyltransferase (Q5E3F1; by sequence model)
- Aliivibrio fischeri (strain MJ11) (Vibrio fischeri): lpxA, Acyl-[acyl-carrier-protein]--UDP-N-acetylglucosamine O-acyltransferase (B5F9W4; by sequence model)
- Aliivibrio salmonicida (strain LFI1238) (Vibrio salmonicida (strain LFI1238)): lpxA, Acyl-[acyl-carrier-protein]--UDP-N-acetylglucosamine O-acyltransferase (B6EJW8; by sequence model)
- Alkalilimnicola ehrlichii (strain ATCC BAA-1101 / DSM 17681 / MLHE-1): lpxA, Acyl-[acyl-carrier-protein]--UDP-N-acetylglucosamine O-acyltransferase (Q0A7J1; by sequence model)
- Allochromatium vinosum (strain ATCC 17899 / DSM 180 / NBRC 103801 / NCIMB 10441 / D) (Chromatium vinosum): lpxA, Acyl-[acyl-carrier-protein]--UDP-N-acetylglucosamine O-acyltransferase (Q46481; by sequence model)
- Anaeromyxobacter dehalogenans (strain 2CP-C): lpxA, Acyl-[acyl-carrier-protein]--UDP-N-acetylglucosamine O-acyltransferase (Q2IPX7; by sequence model)
- Anaeromyxobacter dehalogenans (strain ATCC BAA-258 / DSM 21875 / 2CP-1): lpxA, Acyl-[acyl-carrier-protein]--UDP-N-acetylglucosamine O-acyltransferase (B8JFW9; by sequence model)
- Anaeromyxobacter sp. (strain Fw109-5): lpxA, Acyl-[acyl-carrier-protein]--UDP-N-acetylglucosamine O-acyltransferase (A7H9D6; by sequence model)
- Anaeromyxobacter sp. (strain K): lpxA, Acyl-[acyl-carrier-protein]--UDP-N-acetylglucosamine O-acyltransferase (B4UGV2; by sequence model)
- Aquifex aeolicus (strain VF5): lpxA, Acyl-[acyl-carrier-protein]--UDP-N-acetylglucosamine O-acyltransferase (O66862; by sequence model)
- Azorhizobium caulinodans (strain ATCC 43989 / DSM 5975 / JCM 20966 / LMG 6465 / NBRC 14845 / NCIMB 13405 / ORS 571): lpxA, Acyl-[acyl-carrier-protein]--UDP-N-acetylglucosamine O-acyltransferase (A8I491; by sequence model)
- Azotobacter vinelandii (strain DJ / ATCC BAA-1303): lpxA, Acyl-[acyl-carrier-protein]--UDP-N-acetylglucosamine O-acyltransferase (C1DST4; by sequence model)
- Bartonella bacilliformis (strain ATCC 35685 / KC583 / Herrer 020/F12,63): lpxA, Acyl-[acyl-carrier-protein]--UDP-N-acetylglucosamine O-acyltransferase (A1USE7; by sequence model)
- Bartonella henselae (strain ATCC 49882 / DSM 28221 / CCUG 30454 / Houston 1) (Rochalimaea henselae): lpxA, Acyl-[acyl-carrier-protein]--UDP-N-acetylglucosamine O-acyltransferase (Q8VQ21; by sequence model)
- Bartonella quintana (strain Toulouse) (Rochalimaea quintana): lpxA, Acyl-[acyl-carrier-protein]--UDP-N-acetylglucosamine O-acyltransferase (Q6G1J6; by sequence model)
- Bartonella tribocorum (strain DSM 28219 / CCUG 45778 / CIP 105476 / IBS 506): lpxA, Acyl-[acyl-carrier-protein]--UDP-N-acetylglucosamine O-acyltransferase (A9ISM8; by sequence model)
- Blochmanniella floridana: lpxA, Acyl-[acyl-carrier-protein]--UDP-N-acetylglucosamine O-acyltransferase (Q7VRD4; by sequence model)
- Blochmanniella pennsylvanica (strain BPEN): lpxA, Acyl-[acyl-carrier-protein]--UDP-N-acetylglucosamine O-acyltransferase (Q493C0; by sequence model)
- Brucella abortus (strain 2308): lpxA, Acyl-[acyl-carrier-protein]--UDP-N-acetylglucosamine O-acyltransferase (Q2YRQ5; by sequence model)
- Brucella abortus (strain S19): lpxA, Acyl-[acyl-carrier-protein]--UDP-N-acetylglucosamine O-acyltransferase (B2S601; by sequence model)
- Brucella abortus biovar 1 (strain 9-941): lpxA, Acyl-[acyl-carrier-protein]--UDP-N-acetylglucosamine O-acyltransferase (P0C110; by sequence model)
- Brucella anthropi (strain ATCC 49188 / DSM 6882 / CCUG 24695 / JCM 21032 / LMG 3331 / NBRC 15819 / NCTC 12168 / Alc 37) (Ochrobactrum anthropi): lpxA, Acyl-[acyl-carrier-protein]--UDP-N-acetylglucosamine O-acyltransferase (A6X0K1; by sequence model)
- Brucella canis (strain ATCC 23365 / NCTC 10854 / RM-666): lpxA, Acyl-[acyl-carrier-protein]--UDP-N-acetylglucosamine O-acyltransferase (A9M5G4; by sequence model)
- Brucella melitensis biotype 1 (strain ATCC 23456 / CCUG 17765 / NCTC 10094 / 16M): lpxA, Acyl-[acyl-carrier-protein]--UDP-N-acetylglucosamine O-acyltransferase (P65320; by sequence model)
- Brucella melitensis biotype 2 (strain ATCC 23457): lpxA, Acyl-[acyl-carrier-protein]--UDP-N-acetylglucosamine O-acyltransferase (C0RJC0; by sequence model)
- Brucella ovis (strain ATCC 25840 / 63/290 / NCTC 10512): lpxA, Acyl-[acyl-carrier-protein]--UDP-N-acetylglucosamine O-acyltransferase (A5VQS3; by sequence model)
- Brucella suis (strain ATCC 23445 / NCTC 10510): lpxA, Acyl-[acyl-carrier-protein]--UDP-N-acetylglucosamine O-acyltransferase (B0CGU9; by sequence model)
- Brucella suis biovar 1 (strain 1330): lpxA, Acyl-[acyl-carrier-protein]--UDP-N-acetylglucosamine O-acyltransferase (P65321; by sequence model)
- Burkholderia ambifaria (strain ATCC BAA-244 / DSM 16087 / CCUG 44356 / LMG 19182 / AMMD) (Burkholderia cepacia (strain AMMD)): lpxA, Acyl-[acyl-carrier-protein]--UDP-N-acetylglucosamine O-acyltransferase (Q0BE27; by sequence model)
- Burkholderia ambifaria (strain MC40-6): lpxA, Acyl-[acyl-carrier-protein]--UDP-N-acetylglucosamine O-acyltransferase (B1YS62; by sequence model)
- Burkholderia cenocepacia (strain ATCC BAA-245 / DSM 16553 / LMG 16656 / NCTC 13227 / J2315 / CF5610) (Burkholderia cepacia (strain J2315)): lpxA, Acyl-[acyl-carrier-protein]--UDP-N-acetylglucosamine O-acyltransferase (B4ECL9; by sequence model)
- Burkholderia cenocepacia (strain HI2424): lpxA, Acyl-[acyl-carrier-protein]--UDP-N-acetylglucosamine O-acyltransferase (A0K8D1; by sequence model)
- Burkholderia lata (strain ATCC 17760 / DSM 23089 / LMG 22485 / NCIMB 9086 / R18194 / 383): lpxA, Acyl-[acyl-carrier-protein]--UDP-N-acetylglucosamine O-acyltransferase (Q39F55; by sequence model)
- Burkholderia mallei (strain ATCC 23344): lpxA, Acyl-[acyl-carrier-protein]--UDP-N-acetylglucosamine O-acyltransferase (Q62JD6; by sequence model)
- Burkholderia mallei (strain NCTC 10229): lpxA, Acyl-[acyl-carrier-protein]--UDP-N-acetylglucosamine O-acyltransferase (A2SB85; by sequence model)
- Burkholderia mallei (strain NCTC 10247): lpxA, Acyl-[acyl-carrier-protein]--UDP-N-acetylglucosamine O-acyltransferase (A3MKT0; by sequence model)
- Burkholderia mallei (strain SAVP1): lpxA, Acyl-[acyl-carrier-protein]--UDP-N-acetylglucosamine O-acyltransferase (A1V556; by sequence model)
- Burkholderia multivorans (strain ATCC 17616 / 249): lpxA, Acyl-[acyl-carrier-protein]--UDP-N-acetylglucosamine O-acyltransferase (A9AIM6; by sequence model)
- Burkholderia orbicola (strain AU 1054): lpxA, Acyl-[acyl-carrier-protein]--UDP-N-acetylglucosamine O-acyltransferase (Q1BHH0; by sequence model)
- Burkholderia orbicola (strain MC0-3): lpxA, Acyl-[acyl-carrier-protein]--UDP-N-acetylglucosamine O-acyltransferase (B1JUD8; by sequence model)
- Burkholderia pseudomallei (strain 1106a): lpxA, Acyl-[acyl-carrier-protein]--UDP-N-acetylglucosamine O-acyltransferase (A3NWL8; by sequence model)
- Burkholderia pseudomallei (strain 1710b): lpxA, Acyl-[acyl-carrier-protein]--UDP-N-acetylglucosamine O-acyltransferase (Q3JR41; by sequence model)
- Burkholderia pseudomallei (strain 668): lpxA, Acyl-[acyl-carrier-protein]--UDP-N-acetylglucosamine O-acyltransferase (A3NAT5; by sequence model)
- Burkholderia pseudomallei (strain K96243): lpxA, Acyl-[acyl-carrier-protein]--UDP-N-acetylglucosamine O-acyltransferase (Q63T24; by sequence model)
- Burkholderia thailandensis (strain ATCC 700388 / DSM 13276 / CCUG 48851 / CIP 106301 / E264): lpxA, Acyl-[acyl-carrier-protein]--UDP-N-acetylglucosamine O-acyltransferase (Q2SWY6; by sequence model)
- Burkholderia vietnamiensis (strain G4 / LMG 22486) (Burkholderia cepacia (strain R1808)): lpxA, Acyl-[acyl-carrier-protein]--UDP-N-acetylglucosamine O-acyltransferase (A4JF63; by sequence model)
- Campylobacter concisus (strain 13826): lpxA, Acyl-[acyl-carrier-protein]--UDP-N-acetylglucosamine O-acyltransferase (A8Z6P9; by sequence model)
- Campylobacter curvus (strain 525.92): lpxA, Acyl-[acyl-carrier-protein]--UDP-N-acetylglucosamine O-acyltransferase (A7GWE8; by sequence model)
- Campylobacter jejuni (strain RM1221): lpxA, Acyl-[acyl-carrier-protein]--UDP-N-acetylglucosamine O-acyltransferase (Q5HWJ2; by sequence model)
- Campylobacter jejuni subsp. doylei (strain ATCC BAA-1458 / RM4099 / 269.97): lpxA, Acyl-[acyl-carrier-protein]--UDP-N-acetylglucosamine O-acyltransferase (A7H597; by sequence model)
- Campylobacter jejuni subsp. jejuni serotype O:2 (strain ATCC 700819 / NCTC 11168): lpxA, Acyl-[acyl-carrier-protein]--UDP-N-acetylglucosamine O-acyltransferase (Q9PIM1; by sequence model)
- Campylobacter jejuni subsp. jejuni serotype O:23/36 (strain 81-176): lpxA, Acyl-[acyl-carrier-protein]--UDP-N-acetylglucosamine O-acyltransferase (A1VXZ8; by sequence model)
- Campylobacter jejuni subsp. jejuni serotype O:6 (strain 81116 / NCTC 11828): lpxA, Acyl-[acyl-carrier-protein]--UDP-N-acetylglucosamine O-acyltransferase (A8FK63; by sequence model)
- Campylobacter lari (strain RM2100 / D67 / ATCC BAA-1060): lpxA, Acyl-[acyl-carrier-protein]--UDP-N-acetylglucosamine O-acyltransferase (B9KDS6; by sequence model)
- Caulobacter vibrioides (strain ATCC 19089 / CIP 103742 / CB 15) (Caulobacter crescentus): lpxA, Acyl-[acyl-carrier-protein]--UDP-N-acetylglucosamine O-acyltransferase (Q9A715; by sequence model)
- Caulobacter vibrioides (strain NA1000 / CB15N) (Caulobacter crescentus): lpxA, Acyl-[acyl-carrier-protein]--UDP-N-acetylglucosamine O-acyltransferase (B8GWR1; by sequence model)
- Chlamydia abortus (strain DSM 27085 / S26/3) (Chlamydophila abortus): lpxA, Acyl-[acyl-carrier-protein]--UDP-N-acetylglucosamine O-acyltransferase (Q5L723; by sequence model)
- Chlamydia caviae (strain ATCC VR-813 / DSM 19441 / 03DC25 / GPIC) (Chlamydophila caviae): lpxA, Acyl-[acyl-carrier-protein]--UDP-N-acetylglucosamine O-acyltransferase (Q820F0; by sequence model)
- Chlamydia felis (strain Fe/C-56) (Chlamydophila felis): lpxA, Acyl-[acyl-carrier-protein]--UDP-N-acetylglucosamine O-acyltransferase (Q252V0; by sequence model)
- Chlamydia muridarum (strain MoPn / Nigg): lpxA, Acyl-[acyl-carrier-protein]--UDP-N-acetylglucosamine O-acyltransferase (Q9PJL1; by sequence model)
- Chlamydia pneumoniae (Chlamydophila pneumoniae): lpxA, Acyl-[acyl-carrier-protein]--UDP-N-acetylglucosamine O-acyltransferase (Q9Z7Q4; by sequence model)
- Chlamydia trachomatis serovar A (strain ATCC VR-571B / DSM 19440 / HAR-13): lpxA, Acyl-[acyl-carrier-protein]--UDP-N-acetylglucosamine O-acyltransferase (Q3KLG6; by sequence model)
- Chlamydia trachomatis serovar D (strain ATCC VR-885 / DSM 19411 / UW-3/Cx): lpxA, Acyl-[acyl-carrier-protein]--UDP-N-acetylglucosamine O-acyltransferase (O84536; by sequence model)
- Chlamydia trachomatis serovar L2 (strain ATCC VR-902B / DSM 19102 / 434/Bu): lpxA, Acyl-[acyl-carrier-protein]--UDP-N-acetylglucosamine O-acyltransferase (B0B8A5; by sequence model)
- Chlamydia trachomatis serovar L2b (strain UCH-1/proctitis): lpxA, Acyl-[acyl-carrier-protein]--UDP-N-acetylglucosamine O-acyltransferase (B0B9Y4; by sequence model)
- Chlorobaculum parvum (strain DSM 263 / NCIMB 8327) (Chlorobium vibrioforme subsp. thiosulfatophilum): lpxA, Acyl-[acyl-carrier-protein]--UDP-N-acetylglucosamine O-acyltransferase (B3QR04; by sequence model)
- Chlorobaculum tepidum (strain ATCC 49652 / DSM 12025 / NBRC 103806 / TLS) (Chlorobium tepidum): lpxA, Acyl-[acyl-carrier-protein]--UDP-N-acetylglucosamine O-acyltransferase (Q8KAZ0; by sequence model)
- Chlorobium phaeobacteroides (strain DSM 266 / SMG 266 / 2430): lpxA, Acyl-[acyl-carrier-protein]--UDP-N-acetylglucosamine O-acyltransferase (A1BIY4; by sequence model)
- Cronobacter sakazakii (strain ATCC BAA-894) (Enterobacter sakazakii): lpxA, Acyl-[acyl-carrier-protein]--UDP-N-acetylglucosamine O-acyltransferase (A7MI18; by sequence model)
- Cupriavidus metallidurans (strain ATCC 43123 / DSM 2839 / NBRC 102507 / CH34) (Ralstonia metallidurans): lpxA, Acyl-[acyl-carrier-protein]--UDP-N-acetylglucosamine O-acyltransferase (Q1LNE6; by sequence model)
- Cupriavidus necator (strain ATCC 17699 / DSM 428 / KCTC 22496 / NCIMB 10442 / H16 / Stanier 337) (Ralstonia eutropha): lpxA, Acyl-[acyl-carrier-protein]--UDP-N-acetylglucosamine O-acyltransferase (Q0KA28; by sequence model)
- Cupriavidus pinatubonensis (strain JMP 134 / LMG 1197) (Cupriavidus necator (strain JMP 134)): lpxA, Acyl-[acyl-carrier-protein]--UDP-N-acetylglucosamine O-acyltransferase (Q470E9; by sequence model)
- Cupriavidus taiwanensis (strain DSM 17343 / BCRC 17206 / CCUG 44338 / CIP 107171 / LMG 19424 / R1) (Ralstonia taiwanensis (strain LMG 19424)): lpxA, Acyl-[acyl-carrier-protein]--UDP-N-acetylglucosamine O-acyltransferase (B3R2A5; by sequence model)
- Cyanidium caldarium (Red alga): lpxA, Acyl-[acyl-carrier-protein]--UDP-N-acetylglucosamine O-acyltransferase (Q9TLX4; by sequence model)
- Ectopseudomonas mendocina (strain ymp) (Pseudomonas mendocina): lpxA, Acyl-[acyl-carrier-protein]--UDP-N-acetylglucosamine O-acyltransferase (A4XWS9; by sequence model)
- Enterobacter sp. (strain 638): lpxA, Acyl-[acyl-carrier-protein]--UDP-N-acetylglucosamine O-acyltransferase (A4W6S6; by sequence model)
- Erwinia tasmaniensis (strain DSM 17950 / CFBP 7177 / CIP 109463 / NCPPB 4357 / Et1/99): lpxA, Acyl-[acyl-carrier-protein]--UDP-N-acetylglucosamine O-acyltransferase (B2VHX8; by sequence model)
- Escherichia coli (strain 55989 / EAEC): lpxA, Acyl-[acyl-carrier-protein]--UDP-N-acetylglucosamine O-acyltransferase (B7LGP3; by sequence model)
- Escherichia coli (strain ATCC 8739 / DSM 1576 / NBRC 3972 / NCIMB 8545 / WDCM 00012 / Crooks): lpxA, Acyl-[acyl-carrier-protein]--UDP-N-acetylglucosamine O-acyltransferase (B1IQG0; by sequence model)
- Escherichia coli (strain K12 / DH10B): lpxA, Acyl-[acyl-carrier-protein]--UDP-N-acetylglucosamine O-acyltransferase (B1XD50; by sequence model)
- Escherichia coli (strain K12 / MC4100 / BW2952): lpxA, Acyl-[acyl-carrier-protein]--UDP-N-acetylglucosamine O-acyltransferase (C4ZRS3; by sequence model)
- Escherichia coli (strain K12): lpxA, Acyl-[acyl-carrier-protein]--UDP-N-acetylglucosamine O-acyltransferase (P0A722; by sequence model)
- Escherichia coli (strain SE11): lpxA, Acyl-[acyl-carrier-protein]--UDP-N-acetylglucosamine O-acyltransferase (B6HZF5; by sequence model)
- Escherichia coli (strain SMS-3-5 / SECEC): lpxA, Acyl-[acyl-carrier-protein]--UDP-N-acetylglucosamine O-acyltransferase (B1LGY3; by sequence model)
- Escherichia coli (strain UTI89 / UPEC): lpxA, Acyl-[acyl-carrier-protein]--UDP-N-acetylglucosamine O-acyltransferase (Q1RG08; by sequence model)
- Escherichia coli O127:H6 (strain E2348/69 / EPEC): lpxA, Acyl-[acyl-carrier-protein]--UDP-N-acetylglucosamine O-acyltransferase (B7UJ82; by sequence model)
- Escherichia coli O139:H28 (strain E24377A / ETEC): lpxA, Acyl-[acyl-carrier-protein]--UDP-N-acetylglucosamine O-acyltransferase (A7ZHS1; by sequence model)
- Escherichia coli O157:H7: lpxA, Acyl-[acyl-carrier-protein]--UDP-N-acetylglucosamine O-acyltransferase (Q8X8X8; by sequence model)
- Escherichia coli O157:H7 (strain EC4115 / EHEC): lpxA, Acyl-[acyl-carrier-protein]--UDP-N-acetylglucosamine O-acyltransferase (B5Z0G0; by sequence model)
- Escherichia coli O17:K52:H18 (strain UMN026 / ExPEC): lpxA, Acyl-[acyl-carrier-protein]--UDP-N-acetylglucosamine O-acyltransferase (B7N848; by sequence model)
- Escherichia coli O1:K1 / APEC: lpxA, Acyl-[acyl-carrier-protein]--UDP-N-acetylglucosamine O-acyltransferase (A1A7M5; by sequence model)
- Escherichia coli O45:K1 (strain S88 / ExPEC): lpxA, Acyl-[acyl-carrier-protein]--UDP-N-acetylglucosamine O-acyltransferase (B7MBG2; by sequence model)
- Escherichia coli O6:H1 (strain CFT073 / ATCC 700928 / UPEC): lpxA, Acyl-[acyl-carrier-protein]--UDP-N-acetylglucosamine O-acyltransferase (P0A723; by sequence model)
- Escherichia coli O6:K15:H31 (strain 536 / UPEC): lpxA, Acyl-[acyl-carrier-protein]--UDP-N-acetylglucosamine O-acyltransferase (Q0TLF2; by sequence model)
- Escherichia coli O7:K1 (strain IAI39 / ExPEC): lpxA, Acyl-[acyl-carrier-protein]--UDP-N-acetylglucosamine O-acyltransferase (B7NIE3; by sequence model)
- Escherichia coli O8 (strain IAI1): lpxA, Acyl-[acyl-carrier-protein]--UDP-N-acetylglucosamine O-acyltransferase (B7M1Y4; by sequence model)
- Escherichia coli O81 (strain ED1a): lpxA, Acyl-[acyl-carrier-protein]--UDP-N-acetylglucosamine O-acyltransferase (B7MP41; by sequence model)
- Escherichia coli O9:H4 (strain HS): lpxA, Acyl-[acyl-carrier-protein]--UDP-N-acetylglucosamine O-acyltransferase (A7ZWC7; by sequence model)
- Escherichia fergusonii (strain ATCC 35469 / DSM 13698 / CCUG 18766 / IAM 14443 / JCM 21226 / LMG 7866 / NBRC 102419 / NCTC 12128 / CDC 0568-73): lpxA, Acyl-[acyl-carrier-protein]--UDP-N-acetylglucosamine O-acyltransferase (B7LW80; by sequence model)
- Fusobacterium nucleatum subsp. nucleatum (strain ATCC 25586 / DSM 15643 / BCRC 10681 / CIP 101130 / JCM 8532 / KCTC 2640 / LMG 13131 / VPI 4355): lpxA, Acyl-[acyl-carrier-protein]--UDP-N-acetylglucosamine O-acyltransferase (Q8RFU2; by sequence model)
- Gillisella ampelina (strain ATCC BAA-846 / DSM 112012 / S4) (Agrobacterium vitis): lpxA, Acyl-[acyl-carrier-protein]--UDP-N-acetylglucosamine O-acyltransferase (B9JX23; by sequence model)
- Glaesserella parasuis serovar 5 (strain SH0165) (Haemophilus parasuis): lpxA, Acyl-[acyl-carrier-protein]--UDP-N-acetylglucosamine O-acyltransferase (B8F6B1; by sequence model)
- Gloeothece citriformis (strain PCC 7424) (Cyanothece sp. (strain PCC 7424)): lpxA, Acyl-[acyl-carrier-protein]--UDP-N-acetylglucosamine O-acyltransferase (B7KFS2; by sequence model)
- Haemophilus ducreyi (strain 35000HP / ATCC 700724): lpxA, Acyl-[acyl-carrier-protein]--UDP-N-acetylglucosamine O-acyltransferase (Q7VM26; by sequence model)
- Haemophilus influenzae (strain 86-028NP): lpxA, Acyl-[acyl-carrier-protein]--UDP-N-acetylglucosamine O-acyltransferase (Q4QLM5; by sequence model)
- Haemophilus influenzae (strain ATCC 51907 / DSM 11121 / KW20 / Rd): lpxA, Acyl-[acyl-carrier-protein]--UDP-N-acetylglucosamine O-acyltransferase (P43887; by sequence model)
- Haemophilus influenzae (strain PittEE): lpxA, Acyl-[acyl-carrier-protein]--UDP-N-acetylglucosamine O-acyltransferase (A5UD43; by sequence model)
- Halorhodospira halophila (strain DSM 244 / SL1) (Ectothiorhodospira halophila (strain DSM 244 / SL1)): lpxA, Acyl-[acyl-carrier-protein]--UDP-N-acetylglucosamine O-acyltransferase (A1WX11; by sequence model)
- Hamiltonella defensa subsp. Acyrthosiphon pisum (strain 5AT): lpxA, Acyl-[acyl-carrier-protein]--UDP-N-acetylglucosamine O-acyltransferase (C4K437; by sequence model)
- Helicobacter acinonychis (strain Sheeba): lpxA, Acyl-[acyl-carrier-protein]--UDP-N-acetylglucosamine O-acyltransferase (Q17ZK1; by sequence model)
- Helicobacter pylori (strain ATCC 700392 / 26695) (Campylobacter pylori): lpxA, Acyl-[acyl-carrier-protein]--UDP-N-acetylglucosamine O-acyltransferase (O25927; by sequence model)
- Helicobacter pylori (strain DSM 105292 / G27): lpxA, Acyl-[acyl-carrier-protein]--UDP-N-acetylglucosamine O-acyltransferase (B5Z919; by sequence model)
- Helicobacter pylori (strain HPAG1): lpxA, Acyl-[acyl-carrier-protein]--UDP-N-acetylglucosamine O-acyltransferase (Q1CRN4; by sequence model)
- Helicobacter pylori (strain J99 / ATCC 700824) (Campylobacter pylori J99): lpxA, Acyl-[acyl-carrier-protein]--UDP-N-acetylglucosamine O-acyltransferase (Q9ZJL7; by sequence model)
- Helicobacter pylori (strain P12): lpxA, Acyl-[acyl-carrier-protein]--UDP-N-acetylglucosamine O-acyltransferase (B6JNP1; by sequence model)
- Helicobacter pylori (strain Shi470): lpxA, Acyl-[acyl-carrier-protein]--UDP-N-acetylglucosamine O-acyltransferase (B2UVD9; by sequence model)
- Herminiimonas arsenicoxydans: lpxA, Acyl-[acyl-carrier-protein]--UDP-N-acetylglucosamine O-acyltransferase (A4G4T3; by sequence model)
- Histophilus somni (strain 129Pt) (Haemophilus somnus): lpxA, Acyl-[acyl-carrier-protein]--UDP-N-acetylglucosamine O-acyltransferase (Q0I4M4; by sequence model)
- Histophilus somni (strain 2336) (Haemophilus somnus): lpxA, Acyl-[acyl-carrier-protein]--UDP-N-acetylglucosamine O-acyltransferase (B0UW61; by sequence model)
- Janthinobacterium sp. (strain Marseille) (Minibacterium massiliensis): lpxA, Acyl-[acyl-carrier-protein]--UDP-N-acetylglucosamine O-acyltransferase (A6SZN9; by sequence model)
- Klebsiella pneumoniae subsp. pneumoniae (strain ATCC 700721 / MGH 78578): lpxA, Acyl-[acyl-carrier-protein]--UDP-N-acetylglucosamine O-acyltransferase (A6T4Y3; by sequence model)
- Klebsiella variicola (strain 342) (Klebsiella pneumoniae): lpxA, Acyl-[acyl-carrier-protein]--UDP-N-acetylglucosamine O-acyltransferase (B5Y1J0; by sequence model)
